Pathway: riboflavin biosynthesis
Organism: Desulfitobacterium hafniense (strain DSM 10664 / DCB-2)

Class: Cofactor biosynthesis

Sub-pathway: riboflavin from 2-hydroxy-3-oxobutyl phosphate and 5-amino-6-(D-ribitylamino)uracil
Step 1 of 2: 6,7-dimethyl-8-ribityllumazine synthase, gene ribH (Dhaf_2811), UniProt B8FXB6, EC 2.5.1.78
  (2S)-2-hydroxy-3-oxobutyl phosphate + 5-amino-6-(D-ribitylamino)uracil = 6,7-dimethyl-8-(1-D-ribityl)lumazine + phosphate + 2 H2O + H(+) [RHEA:26152]
  Evidence for the pathway: by sequence model
